MNXR181432: alcohol dehydrogenase [NAD(P)+]

Reaction: H(+) (MNXM1) + Eicosanal (MNXM51868) + NADPH (MNXM738702) = eicosan-1-ol (MNXM32770) + NADP(+) (MNXM5)
Mass and charge balanced.
EC numbers: 1.1.1.71 (alcohol dehydrogenase [NAD(P)(+)])

The same reaction in each source database:
- ModelSEED rxn36103 (alcohol dehydrogenase [NAD(P)+]; ALCOHOL-DEHYDROGENASE-NADP+-RXN.c.metaexp.CPD-7869_CPD-7882_NADP_NADPH; alcohol dehydrogenase [NAD(P)]; alcohol:NAD(P)+ oxidoreductase; aldehyde reductase (NADPH/NADH); retinal reductase): NADP + 1-eicosanol = NADPH + H+ + eicosanal
